Pathway figure: Scheme showing the involvement of AtD-LDH in the methylglyoxal pathway and of AtD-2HGDH in the respiration of substrates from proteolysis and/or lipid degradation
Paper: Two d-2-Hydroxy-acid Dehydrogenases in Arabidopsis thaliana with Catalytic Capacities to Participate in the Last Reactions of the Methylglyoxal and β-Oxidation Pathways. Martin Engqvist, et al. J Biol Chem. 2009 Sep 11;284(37):25026-25037. PMC2757207, F4

Caption: Scheme showing the involvement of AtD-LDH in the methylglyoxal pathway and of AtD-2HGDH in the respiration of substrates from proteolysis and/or lipid degradation. d-Lactate resulting from the glyoxalase system is converted to pyruvate by AtD-LDH. The electrons originated may be transferred to the respiratory chain through cytochrome c in the intermembrane space. d-2-HG produced in the peroxisomes (as shown in supplemental Fig. S3) is transported to the mitochondria and converted to 2-ketoglutarate by AtD-2HGDH. Electrons are donated to the electron transport chain through the ETF/ETFQO system. Dotted files represent possible transport processes. 2-KG, 2-ketoglutarate. CIII, complex III. CIV, complex IV. e−, electron. ETF, electron transfer protein. ETFQO, ETF-ubiquinone oxidoreductase. GSH, glutathione. Pyr, pyruvate. TCA cycle, tricarboxylic acid cycle; UQ, ubiquinone.
